Ligand: VPC32183
Type: synthetic organic

Targets:
- LPA1 receptor [Lpar1] (antagonist; pIC50 7.0; mouse; PMID 15125924)
- LPA1 receptor [LPAR1] (antagonist; pKi 7.8; human; PMID 15125924)
- LPA3 receptor [LPAR3] (antagonist; pIC50 6.8; human; PMID 15125924)